# SLC5A1
Type: protein
Organism: Homo sapiens
Identifier: P13866
Protein name: Sodium/glucose cotransporter 1

Curated causal relations that act on it:
1. PER1 (Period circadian protein homolog 1) represses the expression of SLC5A1 by transcriptional regulation (indirect).
  Evidence (PMID 22526585; Homo sapiens, CACO-2 cell): Our findings suggest that PER1 exerts an indirect suppressive effect on SGLT1, possibly acting via other clock-controlled genes binding to non-E-box sites on the SGLT1 promoter.